# Sialic acid transporter NanT (gene NANT, UniProt Q5PLF0, HMDBP14361); also called Sialic acid permease, Sialic acid/H(+) symporter

Organism: Salmonella enterica subsp. enterica serovar Paratyphi A str. ATCC 9150
Specific function: Catalyzes the proton-dependent transport of sialic acid.
Domains: MFS_1 (PF07690)

## Gene Ontology
Biological process: carbohydrate transport
Cellular component: integral to plasma membrane
Molecular function: sialic acid:proton symporter activity

## References
PMID 15531882